membrane blebbing
Signalling relations curated in SPIKE. Organism: Homo sapiens.

Upstream: cytosk. stability inhibits (-) membrane blebbing [Mills 1999, PMID 10459006]
Upstream: myosin II activates (+) membrane blebbing by dephosphorylation [Mills 1998, PMID 9456322]
Upstream: focal adhesion inhibits (-) membrane blebbing [Mills 1999, PMID 10459006]
Upstream: DAPK2 activates (+) membrane blebbing by indirect [Inbal 2002, PMID 11980920] [Inbal 2000, PMID 10629061]